Text mining of the figure suggests these Homo sapiens genes: GSK3B, PTEN, MTOR, BAD, BCL2, MDM2
Text mining of the figure suggests these Mus musculus genes: Gsk3b, Pten, Mtor, Bad, Bcl2, Mdm2

Caption: PI3K/AKT/mTOR and JAK/STAT network. The five bioactive compounds detailed in this review show a range of immunomodulatory activities. Various research articles have reported their scattered effects on significant pathways such as PI3K/AKT/mTOR, JAK-STAT pathways regulating cell proliferation, angiogenesis, protein synthesis, cell survival, and cell cycle progression. These bioactive compounds are shown as coloured circles and are indicated alongside their respective molecular targets (Blue: Apigenin, Yellow: Quercetin, Orange: Oleanolic acid, Green: Betulinic acid, Grey: β-Sitosterol). The bold red arrows indicate the downregulation of respective pathways, and bold green arrows indicate the upregulation of the particular pathway. The entities of bold square boxes represent different signaling molecules/complexes. The entities of dotted square boxes represent different receptors for signaling pathways. The entities of circle boxes represent the inducers/activators of the particular pathways. → represents direct activation and ⊣ represents inhibition.
Paper: Immunomodulatory Effects of a Concoction of Natural Bioactive Compounds—Mechanistic Insights. Vani Gangwar, et al. Biomedicines. 2021 Nov;9(11):1522. PMC8615223, F4
Pathway figure: Immunomodulatory Effects of a Concoction of Natural Bioactive Compounds—Mechanistic Insights
